Organism: Lagothrix lagotricha (Brown woolly monkey) (Humboldt's woolly monkey)

Member: Galactoside alpha-(1,2)-fucosyltransferase 1, gene FUT1, UniProt Q866C9, EC 2.4.1.69, 2.4.1.344
  a beta-D-galactosyl-(1->4)-N-acetyl-beta-D-glucosaminyl derivative + GDP-beta-L-fucose = an alpha-L-Fuc-(1->2)-beta-D-Gal-(1->4)-beta-D-GlcNAc derivative + GDP + H(+) [RHEA:50668]
  a ganglioside GA1 + GDP-beta-L-fucose => a ganglioside Fuc-GA1 + GDP + H(+) [RHEA:48320]
  a beta-D-Gal-(1->3)-beta-D-GlcNAc-(1->3)-beta-D-Gal-(1->4)-beta-D-Glc-(1<->1')-Cer(d18:1(4E)) + GDP-beta-L-fucose => alpha-L-fucosyl-(1->2)- beta-D-galactosyl-(1->3)-N-acetyl-beta-D-glucosaminyl-(1->3)-beta-D-galactosyl-(1->4)-beta-D-glucosyl-(1<->1')-N-acylsphing-4-enine + GDP + H(+) [RHEA:32175]
  a neolactoside nLc4Cer(d18:1(4E)) + GDP-beta-L-fucose => a neolactoside IV(2)-alpha-Fuc-nLc4Cer(d18:1(4E)) + GDP + H(+) [RHEA:48304]
  a ganglioside GM1 + GDP-beta-L-fucose => a ganglioside Fuc-GM1 + GDP + H(+) [RHEA:48292]
  beta-D-galactosyl-(1->3)-N-acetyl-D-galactosamine + GDP-beta-L-fucose => alpha-L-fucosyl-(1->2)-beta-D-galactosyl-(1->3)-N-acetyl-D-galactosamine + GDP + H(+) [RHEA:62964]
  Location: Golgi apparatus, Golgi stack membrane; Single-pass type II membrane protein
  Evidence for the pathway: by similarity

Pathway: protein glycosylation (protein modification) in Lagothrix lagotricha (Brown woolly monkey) (Humboldt's woolly monkey).
